7,8-didemethyl-8-hydroxy-5-deazariboflavin synthase
Rhea reaction RHEA:55204

Enzyme classification: EC 4.3.1.32, 7,8-didemethyl-8-hydroxy-5-deazariboflavin synthase
Equation: 5-amino-5-(4-hydroxybenzyl)-6-(D-ribitylimino)-5,6-dihydrouracil + S-adenosyl-L-methionine = 7,8-didemethyl-8-hydroxy-5-deazariboflavin + 5'-deoxyadenosine + L-methionine + NH4(+) + H(+)
Left side:
- 5-amino-5-(4-hydroxybenzyl)-6-(D-ribitylimino)-5,6-dihydrouracil: CHEBI:85936; formula C16H22N4O7, charge 0; SMILES NC1(Cc2ccc(O)cc2)C(=O)NC(=O)N/C1=N/C[C@H](O)[C@H](O)[C@H](O)CO
- S-adenosyl-L-methionine [S-adenosyl-L-methionine zwitterion]: CHEBI:59789; formula C15H23N6O5S, charge 1; SMILES C[S+](CC[C@H]([NH3+])C(=O)[O-])C[C@H]1O[C@@H](n2cnc3c(N)ncnc32)[C@H](O)[C@@H]1O
Right side:
- 7,8-didemethyl-8-hydroxy-5-deazariboflavin [7,8-didemethyl-8-hydroxy-5-deazariboflavin(1−)]: CHEBI:59904; formula C16H16N3O7, charge -1; SMILES O=c1nc2n(C[C@H](O)[C@H](O)[C@H](O)CO)c3cc(O)ccc3cc-2c(=O)[n-]1
- 5'-deoxyadenosine: CHEBI:17319; formula C10H13N5O3, charge 0; SMILES C[C@H]1O[C@@H](n2cnc3c(N)ncnc32)[C@H](O)[C@@H]1O
- L-methionine [L-methionine zwitterion]: CHEBI:57844; formula C5H11NO2S, charge 0; SMILES CSCC[C@H]([NH3+])C(=O)[O-]
- NH4(+) [ammonium]: CHEBI:28938; formula H4N, charge 1; SMILES [NH4+]
- H(+) [hydron]: CHEBI:15378; formula H, charge 1; SMILES [H+]
Reaction SMILES (left to right): NC1(CC2=CC=C(O)C=C2)C(=O)NC(=O)N/C1=N/C[C@H](O)[C@H](O)[C@H](O)CO.C[S+](CC[C@H]([NH3+])C(=O)[O-])C[C@H]1O[C@@H](N2C=NC3=C2N=CN=C3N)[C@H](O)[C@@H]1O>>O=C1/N=C2C(=C/C3=CC=C(O)C=C3N\2C[C@H](O)[C@H](O)[C@H](O)CO)C(=O)[N-]1.C[C@H]1O[C@@H](N2C=NC3=C(N)N=CN=C32)[C@H](O)[C@@H]1O.CSCC[C@H]([NH3+])C(=O)[O-].[H][N+]([H])([H])[H].[H+]
Status: approved, chemically balanced.
Gene Ontology function: GO:0044689 7,8-didemethyl-8-hydroxy-5-deazariboflavin synthase activity
Cross-references: MetaCyc RXN-19230; KEGG R12162

Enzymes curated in Swiss-Prot (38 proteins, 38 organisms):
- Methanocaldococcus jannaschii (strain ATCC 43067 / DSM 2661 / JAL-1 / JCM 10045 / NBRC 100440) (Methanococcus jannaschii): cofG, 7,8-didemethyl-8-hydroxy-5-deazariboflavin synthase (Q57888; experimental; PMID:14593448)
- Archaeoglobus fulgidus (strain ATCC 49558 / DSM 4304 / JCM 9628 / NBRC 100126 / VC-16): cofG, 7,8-didemethyl-8-hydroxy-5-deazariboflavin synthase (O29461; by sequence model)
- Gloeobacter violaceus (strain ATCC 29082 / PCC 7421): cofG, 7,8-didemethyl-8-hydroxy-5-deazariboflavin synthase (Q7NIT2; by sequence model)
- Haloarcula marismortui (strain ATCC 43049 / DSM 3752 / JCM 8966 / VKM B-1809) (Halobacterium marismortui): cofG, 7,8-didemethyl-8-hydroxy-5-deazariboflavin synthase (Q5UXN0; by sequence model)
- Halobacterium salinarum (strain ATCC 29341 / DSM 671 / R1): cofG, 7,8-didemethyl-8-hydroxy-5-deazariboflavin synthase (B0R6P8; by sequence model)
- Halobacterium salinarum (strain ATCC 700922 / JCM 11081 / NRC-1) (Halobacterium halobium): cofG, 7,8-didemethyl-8-hydroxy-5-deazariboflavin synthase (Q9HNU9; by sequence model)
- Methanobrevibacter smithii (strain ATCC 35061 / DSM 861 / OCM 144 / PS): cofG, 7,8-didemethyl-8-hydroxy-5-deazariboflavin synthase (A5UM12; by sequence model)
- Methanococcoides burtonii (strain DSM 6242 / NBRC 107633 / OCM 468 / ACE-M): cofG, 7,8-didemethyl-8-hydroxy-5-deazariboflavin synthase (Q12WF6; by sequence model)
- Methanococcus aeolicus (strain ATCC BAA-1280 / DSM 17508 / OCM 812 / Nankai-3): cofG, 7,8-didemethyl-8-hydroxy-5-deazariboflavin synthase (A6UVH0; by sequence model)
- Methanococcus maripaludis (strain C5 / ATCC BAA-1333): cofG, 7,8-didemethyl-8-hydroxy-5-deazariboflavin synthase (A4FXR1; by sequence model)
- Methanococcus maripaludis (strain C6 / ATCC BAA-1332): cofG, 7,8-didemethyl-8-hydroxy-5-deazariboflavin synthase (A9AB67; by sequence model)
- Methanococcus maripaludis (strain C7 / ATCC BAA-1331): cofG, 7,8-didemethyl-8-hydroxy-5-deazariboflavin synthase (A6VFG8; by sequence model)
- Methanococcus maripaludis (strain DSM 14266 / JCM 13030 / NBRC 101832 / S2 / LL): cofG, 7,8-didemethyl-8-hydroxy-5-deazariboflavin synthase (Q6LYV9; by sequence model)
- Methanococcus vannielii (strain ATCC 35089 / DSM 1224 / JCM 13029 / OCM 148 / SB): cofG, 7,8-didemethyl-8-hydroxy-5-deazariboflavin synthase (A6UN87; by sequence model)
- Methanoculleus marisnigri (strain ATCC 35101 / DSM 1498 / JR1): cofG, 7,8-didemethyl-8-hydroxy-5-deazariboflavin synthase (A3CWL4; by sequence model)
- Methanopyrus kandleri (strain AV19 / DSM 6324 / JCM 9639 / NBRC 100938): cofG, 7,8-didemethyl-8-hydroxy-5-deazariboflavin synthase (Q8TWY3; by sequence model)
- Methanoregula boonei (strain DSM 21154 / JCM 14090 / 6A8): cofG, 7,8-didemethyl-8-hydroxy-5-deazariboflavin synthase (A7IAF4; by sequence model)
- Methanosarcina acetivorans (strain ATCC 35395 / DSM 2834 / JCM 12185 / C2A): cofG, 7,8-didemethyl-8-hydroxy-5-deazariboflavin synthase (Q8TQP9; by sequence model)
- Methanosarcina barkeri (strain Fusaro / DSM 804): cofG, 7,8-didemethyl-8-hydroxy-5-deazariboflavin synthase (Q466A4; by sequence model)
- Methanosarcina mazei (strain ATCC BAA-159 / DSM 3647 / Goe1 / Go1 / JCM 11833 / OCM 88) (Methanosarcina frisia): cofG, 7,8-didemethyl-8-hydroxy-5-deazariboflavin synthase (Q8PU55; by sequence model)
- Methanosphaerula palustris (strain ATCC BAA-1556 / DSM 19958 / E1-9c): cofG, 7,8-didemethyl-8-hydroxy-5-deazariboflavin synthase (B8GGS3; by sequence model)
- Methanothermobacter thermautotrophicus (strain ATCC 29096 / DSM 1053 / JCM 10044 / NBRC 100330 / Delta H) (Methanobacterium thermoautotrophicum): cofG, 7,8-didemethyl-8-hydroxy-5-deazariboflavin synthase (O27266; by sequence model)
- Methanothrix thermoacetophila (strain DSM 6194 / JCM 14653 / NBRC 101360 / PT) (Methanosaeta thermophila): cofG, 7,8-didemethyl-8-hydroxy-5-deazariboflavin synthase (A0B5P5; by sequence model)
- Mycobacterium bovis (strain ATCC BAA-935 / AF2122/97): fbiC, FO synthase (Q7U0G9)
- Mycobacterium leprae (strain TN): fbiC, FO synthase (Q9CBX6)
- Mycobacterium tuberculosis (strain ATCC 25618 / H37Rv): fbiC, FO synthase (P9WP77)
- Mycobacterium tuberculosis (strain CDC 1551 / Oshkosh): fbiC, FO synthase (P9WP76)
- Mycolicibacterium paratuberculosis (strain ATCC BAA-968 / K-10) (Mycobacterium paratuberculosis): fbiC, FO synthase (Q73WP9)
- Nocardia farcinica (strain IFM 10152): fbiC, FO synthase (Q5YQD7)
- Nostoc sp. (strain PCC 7120 / SAG 25.82 / UTEX 2576): cofG, 7,8-didemethyl-8-hydroxy-5-deazariboflavin synthase (Q8YR77; by sequence model)
- Streptomyces avermitilis (strain ATCC 31267 / DSM 46492 / JCM 5070 / NBRC 14893 / NCIMB 12804 / NRRL 8165 / MA-4680): fbiC, FO synthase (Q82GV2)
- Streptomyces coelicolor (strain ATCC BAA-471 / A3(2) / M145): fbiC, FO synthase (Q9KZZ7)
- Synechococcus elongatus (strain ATCC 33912 / PCC 7942 / FACHB-805) (Anacystis nidulans R2): cofG, 7,8-didemethyl-8-hydroxy-5-deazariboflavin synthase (Q31PU7; by sequence model)
- Synechococcus sp. (strain ATCC 27144 / PCC 6301 / SAUG 1402/1) (Anacystis nidulans): cofG, 7,8-didemethyl-8-hydroxy-5-deazariboflavin synthase (Q5N4D1; by sequence model)
- Synechocystis sp. (strain ATCC 27184 / PCC 6803 / Kazusa): cofG, 7,8-didemethyl-8-hydroxy-5-deazariboflavin synthase (P73191; by sequence model)
- Thermosynechococcus vestitus (strain NIES-2133 / IAM M-273 / BP-1): cofG, 7,8-didemethyl-8-hydroxy-5-deazariboflavin synthase (Q8DIR6; by sequence model)
- Trichodesmium erythraeum (strain IMS101): cofG, 7,8-didemethyl-8-hydroxy-5-deazariboflavin synthase (Q11A09; by sequence model)
- Trichormus variabilis (strain ATCC 29413 / PCC 7937) (Anabaena variabilis): cofG, 7,8-didemethyl-8-hydroxy-5-deazariboflavin synthase (Q3MCR5; by sequence model)

Literature: PMID:25781338, PMID:23072415
